Caption: Aging-induced M1 proinflammatory phenotype promotes Nrf2-ARE pathway disruption in the subventricular zone (SVZ) driving neurogenic impairment in parkinsonian mice via PI3K-Wnt/β-catenin dysregulation. In young mice a regulatory circuit linking microglial activation and pro-inflammatory cytokine to Nrf2-ARE protective pathway in SVZ, provides an efficient self-adaptive mechanism against inflammatory/neurotoxin-induced oxidative stress. In addition to govern the redox balance within the SVZ niche, Nrf2-induced Hmox target gene may simultaneously protect astrocytes, thereby up-regulating the expression of vital Wnt signaling elements switching-on key components required for maintaining SVZ cells in a proliferative state, promote differentiation and/or for exerting neuroprotective effects. Crosstalk between two pivotal pathways, the PI3-K/Akt/GSK-3β and Wnt/β-catenin signaling cascades appear to cooperate to finely control the transcriptional activator, β-catenin, in turn representing a point of convergence to direct proliferation/differentiation/survival in SVZ stem niche. Importantly, SVZ “rejuvenation” may have beneficial consequences for DAergic neuroprotection, and viceversa. Astrocytes (blue), neuroblasts (red), transit-aplifying cells (yellow) and ependymal (purple) cells in SVZ niche are schematically illustrated (modified from L'Episcopo et al., , with permission).
Paper: Microglia Polarization, Gene-Environment Interactions and Wnt/β-Catenin Signaling: Emerging Roles of Glia-Neuron and Glia-Stem/Neuroprogenitor Crosstalk for Dopaminergic Neurorestoration in Aged Parkinsonian Brain. Francesca L'Episcopo, et al. Front Aging Neurosci. 2018;10:12. PMC5816064, F3
Pathway figure: Nrf2-ARE pathway and PI3K-Wnt/Beta-catenin dysregulation
